(R)-mevalonate + NADP(+) = (R)-mevaldate + NADPH + H(+)
Rhea reaction RHEA:20193

Left side:
- (R)-mevalonate: CHEBI:36464; formula C6H11O4, charge -1; SMILES C[C@@](O)(CCO)CC(=O)[O-]
- NADP(+) [NADP(3−)]: CHEBI:58349; formula C21H25N7O17P3, charge -3; SMILES NC(=O)c1ccc[n+]([C@@H]2O[C@H](COP(=O)([O-])OP(=O)([O-])OC[C@H]3O[C@@H](n4cnc5c(N)ncnc54)[C@H](OP(=O)([O-])[O-])[C@@H]3O)[C@@H](O)[C@H]2O)c1
Right side:
- (R)-mevaldate: CHEBI:195523; formula C6H9O4, charge -1; SMILES C[C@@](O)(CC=O)CC(=O)[O-]
- NADPH [NADPH(4−)]: CHEBI:57783; formula C21H26N7O17P3, charge -4; SMILES NC(=O)C1=CN([C@@H]2O[C@H](COP(=O)([O-])OP(=O)([O-])OC[C@H]3O[C@@H](n4cnc5c(N)ncnc54)[C@H](OP(=O)([O-])[O-])[C@@H]3O)[C@@H](O)[C@H]2O)C=CC1
- H(+) [hydron]: CHEBI:15378; formula H, charge 1; SMILES [H+]
Reaction SMILES (left to right): C[C@@](O)(CCO)CC(=O)[O-].NC(=O)C1=CC=C[N+]([C@@H]2O[C@H](COP(=O)([O-])OP(=O)([O-])OC[C@H]3O[C@@H](N4C=NC5=C4N=CN=C5N)[C@H](OP(=O)([O-])[O-])[C@@H]3O)[C@@H](O)[C@H]2O)=C1>>C[C@@](O)(CC=O)CC(=O)[O-].NC(=O)C1=CN([C@@H]2O[C@H](COP(=O)([O-])OP(=O)([O-])OC[C@H]3O[C@@H](N4C=NC5=C4N=CN=C5N)[C@H](OP(=O)([O-])[O-])[C@@H]3O)[C@@H](O)[C@H]2O)C=CC1.[H+]
Status: approved, chemically balanced.
Gene Ontology function: GO:0008106 alcohol dehydrogenase (NADP+) activity
Cross-references: MetaCyc MEVALDATE-REDUCTASE-NADPH-RXN; KEGG R02247
Specific form of: a primary alcohol + NADP(+) = an aldehyde + NADPH + H(+) (RHEA:15937)

Enzymes curated in Swiss-Prot (6 proteins, 6 organisms):
- Rattus norvegicus (Rat): Akr1a1, Aldo-keto reductase family 1 member A1 (P51635; experimental; PMID:4463942)
- Bos taurus (Bovine): AKR1A1, Aldo-keto reductase family 1 member A1 (Q3ZCJ2; by similarity)
- Cricetulus griseus (Chinese hamster) (Cricetulus barabensis griseus): AKR1A1, Aldo-keto reductase family 1 member A1 (O70473; by similarity)
- Mus musculus (Mouse): Akr1a1, Aldo-keto reductase family 1 member A1 (Q9JII6; by similarity)
- Pongo abelii (Sumatran orangutan) (Pongo pygmaeus abelii): AKR1A1, Aldo-keto reductase family 1 member A1 (Q5R5D5; by similarity)
- Sus scrofa (Pig): AKR1A1, Aldo-keto reductase family 1 member A1 (P50578; by similarity)

Literature: PMID:4463942
